4alpha-hydroxymethyl-5alpha-cholesta-8-en-3beta-ol (cpd25363) in ModelSEED biochemistry

formula C28H48O2, charge 0, mass 416.0; SMILES CC(C)CCC[C@@H](C)[C@H]1CC[C@H]2C3=C(CC[C@]12C)[C@@]1(C)CC[C@H](O)[C@@H](CO)[C@@H]1CC3; InChIKey UPEGTKGKNWDIAN-NUESBDPTSA-N

Synonyms: (3beta,4alpha,5alpha)-4-(hydroxymethyl)cholest-8-en-3-ol; 4alpha-(hydroxymethyl)-5alpha-cholest-8-en-3beta-ol; 4alpha-hydroxymethyl-5alpha-cholest-8-en-3beta-ol

MetaCyc CPD-8617; ChEBI 87053

Formed in:
- O2 + H+ + 4alpha-methyl-cholesta-8-enol + NADH-P-OR-NOP <=> H2O + 4alpha-hydroxymethyl-5alpha-cholesta-8-en-3beta-ol + NAD-P-OR-NOP (rxn26850, EC 1.14.13.72)
- NADH + O2 + 4alpha-methyl-cholesta-8-enol => NAD + 4alpha-hydroxymethyl-5alpha-cholesta-8-en-3beta-ol (rxn31023)
- NADPH + O2 + 4alpha-methyl-cholesta-8-enol => NADP + 4alpha-hydroxymethyl-5alpha-cholesta-8-en-3beta-ol (rxn31024)
- NADPH + O2 + H+ + 4alpha-methyl-cholesta-8-enol => H2O + NADP + 4alpha-hydroxymethyl-5alpha-cholesta-8-en-3beta-ol (rxn37481, EC 1.14.13.72)
- NADH + O2 + H+ + 4alpha-methyl-cholesta-8-enol => H2O + NAD + 4alpha-hydroxymethyl-5alpha-cholesta-8-en-3beta-ol (rxn37482, EC 1.14.13.72)
- O2 + 2 H+ + 4alpha-methyl-cholesta-8-enol + 2 FERROCYTOCHROME-B5 <=> H2O + 4alpha-hydroxymethyl-5alpha-cholesta-8-en-3beta-ol + 2 FERRICYTOCHROME-B5 (rxn43116)
- O2 + 2 H+ + 4alpha-methyl-cholesta-8-enol + 2 Fe(II)-[cytochrome b5] <=> H2O + 4alpha-hydroxymethyl-5alpha-cholesta-8-en-3beta-ol + 2 Fe(III)-[cytochrome b5] (rxn52356)
Consumed in:
- O2 + H+ + 4alpha-hydroxymethyl-5alpha-cholesta-8-en-3beta-ol + NADH-P-OR-NOP <=> 2 H2O + 4alpha-formyl-5alpha-cholesta-8-en-3beta-ol + NAD-P-OR-NOP (rxn26859, EC 1.14.13.72)
- NADH + O2 + 4alpha-hydroxymethyl-5alpha-cholesta-8-en-3beta-ol <=> NAD + 4alpha-formyl-5alpha-cholesta-8-en-3beta-ol (rxn31025)
- NADPH + O2 + 4alpha-hydroxymethyl-5alpha-cholesta-8-en-3beta-ol <=> NADP + 4alpha-formyl-5alpha-cholesta-8-en-3beta-ol (rxn31026)
- NADPH + O2 + H+ + 4alpha-hydroxymethyl-5alpha-cholesta-8-en-3beta-ol => 2 H2O + NADP + 4alpha-formyl-5alpha-cholesta-8-en-3beta-ol (rxn37487, EC 1.14.13.72)
- NADH + O2 + H+ + 4alpha-hydroxymethyl-5alpha-cholesta-8-en-3beta-ol => 2 H2O + NAD + 4alpha-formyl-5alpha-cholesta-8-en-3beta-ol (rxn37488, EC 1.14.13.72)
- O2 + 2 H+ + 4alpha-hydroxymethyl-5alpha-cholesta-8-en-3beta-ol + 2 FERROCYTOCHROME-B5 <=> 2 H2O + 4alpha-formyl-5alpha-cholesta-8-en-3beta-ol + 2 FERRICYTOCHROME-B5 (rxn45049)
- O2 + 2 H+ + 4alpha-hydroxymethyl-5alpha-cholesta-8-en-3beta-ol + 2 Fe(II)-[cytochrome b5] <=> 2 H2O + 4alpha-formyl-5alpha-cholesta-8-en-3beta-ol + 2 Fe(III)-[cytochrome b5] (rxn52357)